Pathway figure: Scheme of known Wnt pathways
Paper: Differentiation of the brain vasculature: the answer came blowing by the Wnt. Stefan Liebner, et al. J Angiogenes Res. 2010;2:1-1. PMC2820477, F2
Automatic matches of the figure's words to Homo sapiens gene names (unchecked): VANGL2, ROR2, RYK, CDC42, RHOA, RHOB, APC, LRP6, LRP5
Automatic matches of the figure's words to Mus musculus gene names (unchecked): pcp, Vangl2, Ror2, Ryk, Cdc42, Rhoa, Rhob, Apc, Lrp6, Lrp5

Caption: Scheme of known Wnt pathways. A Canonical Wnt/β-catenin pathway. In the "off-state" no Wnt proteins are present or are inhibited by factors like WIF, sFRPs and Dkk. Cytosolic β-catenin is targeted to proteolytic degradation through phosphorylation by the APC-Axin-GSK3β-CK1á complex and ubiquitination by the βTrCP-dependent E3 ubiquitin ligase. In the "on-state" stimulation of Fzd receptors and their co-receptors Lrp5/6 by Wnt ligands, leads to recruitment of Dvl and Axin to Fzd, thereby inhibiting the degradation complex. Consequently, β-catenin accumulates in the cytoplasm and enters the nucleus, activating target gene transcription through association with Lef1/TCF. B Non-canonical Wnt/Ca2+ pathway. Interaction of non-canonical Wnt ligands with Fzd receptors can lead to G-Protein mediated phosphorylation of Dsh, thereby activating PLC and increasing intracellular calcium levels. These will activate CAMKII and PKC, as well as the transcription factor NFAT. Additionally, Fzd receptors in association with Kny, Ror2 or Ryk receptors can activate JNK, promoting target gene expression through AP-1. C Non-canonical Wnt/PCP pathway. This pathway is characterized by an asymmetric distribution of Fzds, the cadherin Flamingo and VANGL2, resulting in cell polarization. Wnt signaling promoted by either Wnt or an interaction of Fzd with VANGL2 activates RhoA/B, Cdc42 or Rac1. Dsh activates Rac1, while RhoA/B and Cdc42 need the participation of Daam1 downstream of Dsh. Rac1 can also activate JNK, resulting in the NFAT pathway. All three down stream pathways are key players in cytoskeletal rearrangement and cellular polarity. The signaling of the Flamingo/Fzd interaction is still obscure.
